Pathway: 1,6-anhydro-N-acetylmuramate degradation
Organism: Burkholderia ambifaria (strain MC40-6)

Class: Amino-sugar metabolism

Member: Anhydro-N-acetylmuramic acid kinase, gene anmK (BamMC406_0602), UniProt B1YTD4, EC 2.7.1.170
  1,6-anhydro-N-acetyl-beta-muramate + ATP + H2O = N-acetyl-D-muramate 6-phosphate + ADP + H(+) [RHEA:24952]
  Function: Catalyzes the specific phosphorylation of 1,6-anhydro-N-acetylmuramic acid (anhMurNAc) with the simultaneous cleavage of the 1,6-anhydro ring, generating MurNAc-6-P. Is required for the utilization of anhMurNAc either imported from the medium or derived from its own cell wall murein, and thus plays a role in cell wall recycling.
  Evidence for the pathway: by sequence model
